umbelliferone (Homo sapiens): relations recorded in Recon X
The pairs below are inferred automatically from reactions and complexes. Any citations are for those, not for the pair itself.

umbelliferone is produced from coumarin [PMID 9827545, 15196988, 15579107, 15665333].